# ECT2
Type: protein
Organism: Homo sapiens
Identifier: Q9H8V3
Protein name: Protein ECT2

Curated causal relations that act on it:
CDK1 (Cyclin-dependent kinase 1) up-regulates ECT2 by phosphorylation at Thr444 (TKSSKSStPVPSKQS), Thr846 (RAFSFSKtPKRALRR); acting in CyclinB/CDK1.
  Evidence (PMID 16247472; Homo sapiens): Here we show that two mitotic kinases, cdk1 and polo-like kinase 1 (plk1), phosphorylate ect2 in vitro.Moreover, ect2 t412a, but not phosphomimic t412d, displayed a diminished accumulation of gtp-bound rhoa compared with wt ect2, suggesting that phosphorylation of thr-412 is critical for the catalytic activity of ect2.
  Evidence (PMID 16247472; Homo sapiens): Thr-814 to ala greatly diminished the ability of p34cdk1/cyclin b to phosphorylate recombinant ect2-c protein (figure 1b, left panel). These data suggest that thr-814 is a major cdk1 phosphorylation site in ect2-c in vitrothe sequence thr-pro-lys-arg (tpkr) starting at amino acid 814we found that the t814a mutation slightly reduces the exchange activity of ect2 on rac1

CyclinB/CDK1 (complex: CDK1, CCNB1) up-regulates ECT2 by phosphorylation at Thr846 (RAFSFSKtPKRALRR).
  Evidence (PMID 16247472; Homo sapiens, U2-OS cell): Thr-814 to ala greatly diminished the ability of p34cdk1/cyclin b to phosphorylate recombinant ect2-c protein (figure 1b, left panel). These data suggest that thr-814 is a major cdk1 phosphorylation site in ect2-c in vitrothe sequence thr-pro-lys-arg (tpkr) starting at amino acid 814we found that the t814a mutation slightly reduces the exchange activity of ect2 on rac1

PLK1 (Serine/threonine-protein kinase PLK1) up-regulates the activity of ECT2 by phosphorylation.
  Evidence (PMID 17488623; Homo sapiens): Phosphorylation of Ect2 by Plk1 during anaphase might alleviate this intramolecular inhibition by dissociating the Ect2 amino from the carboxyl terminus. Together with the presence of a prominent microtubule array at the midzone, these data suggest that Plk1 is not essential for the formation of the central spindle at anaphase.The specific failure of Ect2 to localize to the midzone raised the interesting possibility that Plk1 might trigger the initiation of cytokinesis by promoting the interaction of Ect2 with centralspindlin and, thereby, Ect2 activation and recruitment to the central spindle.

PRKCI (Protein kinase C iota type) up-regulates ECT2 by phosphorylation at Thr359 (YLYEKANtPELKKSV).
  Evidence (PMID 21189248; Homo sapiens, lung cancer cell): Our data support a model in which pkc?-Mediated phosphorylation regulates ect2 binding to the oncogenic pkc?-Par6 complex thereby activating rac1 activity and driving transformed growth and invasion.

CDK1 (Cyclin-dependent kinase 1) down-regulates ECT2 by phosphorylation at Thr373 (VSMLSLNtPNSNRKR); acting in CyclinB/CDK1.
  Evidence (PMID 16170345; Homo sapiens): We show that phosphorylation of ect2 at threonine-341 (t341) affects the autoregulatory mechanism of ect2. In g2/m phase, ect2 was phosphorylated at t341 most likely by cyclin b/cyclin-dependent kinase 1 (cdk1) ect2 is biologically active even when it is not phosphorylated at t341

CyclinB/CDK1 (complex: CDK1, CCNB1) down-regulates ECT2 by phosphorylation at Thr373 (VSMLSLNtPNSNRKR).
  Evidence (PMID 16170345; Homo sapiens): We show that phosphorylation of ect2 at threonine-341 (t341) affects the autoregulatory mechanism of ect2. In g2/m phase, ect2 was phosphorylated at t341 most likely by cyclin b/cyclin-dependent kinase 1 (cdk1) ect2 is biologically active even when it is not phosphorylated at t341

DMTF1 (Cyclin-D-binding Myb-like transcription factor 1) represses the expression of ECT2 by transcriptional regulation (indirect).
  Evidence (PMID 19816943; Mus musculus, C-10 cell): Notably, amphiregulin (Areg), thrombospondin-1 (Tsp-1), JunB, Egr1, adrenomedullin (Adm), Bcl-3 and methyl-CpG binding domain protein 1 (Mbd1) were downregulated in the lungs from Dmp1-null mice while Gas1 and Ect2 genes were upregulated.